Kinetic measurements of one enzymatic reaction
Homo sapiens: aldehyde dehydrogenase (NAD+) (EC 1.2.1.3), ALDH9A1 (P49189). Source: Human aldehyde dehydrogenase. Activity with aldehyde metabolites of monoamines, diamines, and polyamines (PMID 2071588).
  - forward direction; tissue liver; rate law Michaelis-Menten; pH 7.4, 25 °C; Km(N-(3-Propanal)-1,4-diaminobutane) 7.1e-06 ± 4e-07 M, concentration(NAD+) 0.001 M, kcat/Km(N-(3-Propanal)-1,4-diaminobutane) 5 l g^-1 s^-1, kcat 3.167e-05 ± 3.333e-06 mol s^-1 g^-1

Reaction: NAD+ + H2O + N-(3-Propanal)-1,4-diaminobutane <-> NADH + H+ + Carboxyethyl putrescine (SABIO-RK)
MetaNetX Reaction: MNXR131677